Curated chemical-gene interactions, Comparative Toxicogenomics Database
Organism: Megaleporinus obtusidens

The compound results in decreased activity of protein:
- ACHE (PMID 21036398)

Compound: quinclorac (MeSH C489048)
